SBML model, repository matthiaskoenig/sbmlutils: combined_model

Organism: Xenopus laevis

Compartments: compartment1 (size 1e-16) GO:0031594; cell (size 1) GO:0005623; compartment1 (size 1e-16) GO:0031594; cell (size 1) GO:0005623

Species
- BasalACh2 [compartment1]: symbol BIOMD0000000002__BLL; initial 0; InterPro IPR002394; GO:0005892. biliganded basal state
- IntermediateACh [compartment1]: symbol BIOMD0000000002__IL; initial 0; InterPro IPR002394; GO:0005892. monoliganded intermediate
- ActiveACh [compartment1]: symbol BIOMD0000000002__AL; initial 0; InterPro IPR002394; GO:0005892. monoliganded active state
- Active [compartment1]: symbol BIOMD0000000002__A; initial 0; GO:0005892. unkiganded active state
- BasalACh [compartment1]: symbol BIOMD0000000002__BL; initial 0; InterPro IPR002394; GO:0005892. monoliganded basal state
- Basal [compartment1]: symbol BIOMD0000000002__B; initial 1e-22; InterPro IPR002394; GO:0005892. unliganded basal state
- DesensitisedACh2 [compartment1]: symbol BIOMD0000000002__DLL; initial 0; GO:0005892. biliganded desensitised state
- Desensitised [compartment1]: symbol BIOMD0000000002__D; initial 0; InterPro IPR002394; GO:0005892. fully desensitised state
- IntermediateACh2 [compartment1]: symbol BIOMD0000000002__ILL; initial 0; InterPro IPR002394; GO:0005892. biliganded intermediate
- DesensitisedACh [compartment1]: symbol BIOMD0000000002__DL; initial 0; InterPro IPR002394; GO:0005892. monoliganded desensitised state
- Intermediate [compartment1]: symbol BIOMD0000000002__I; initial 0; InterPro IPR002394; GO:0005892. unliganted intermediate
- ActiveACh2 [compartment1]: symbol BIOMD0000000002__ALL; initial 0; InterPro IPR002394; GO:0005892. biliganted active state
- ACh [compartment1]: symbol BIOMD0000000002__L; initial 1e-21; CHEBI:15355; KEGG C01996. ligand
- Cyclin [cell]: symbol BIOMD0000000003__C; initial 0.01; UniProt Q4KLA0 ccnc; InterPro IPR006670
- CDC-2 Kinase [cell]: symbol BIOMD0000000003__M; initial 0.01; UniProt P24033 cdk1-b; UniProt P35567 cdk1-a
- Cyclin Protease [cell]: symbol BIOMD0000000003__X; initial 0.01; GO:0005680; Reactome REACT_7165.1
- BasalACh2 [compartment1]: symbol BIOMD0000000001__BLL; initial 0; InterPro IPR002394; GO:0005892. biliganded basal state
- IntermediateACh [compartment1]: symbol BIOMD0000000001__IL; initial 0; InterPro IPR002394; GO:0005892. monoliganded intermediate
- ActiveACh [compartment1]: symbol BIOMD0000000001__AL; initial 0; InterPro IPR002394; GO:0005892. monoliganded active state
- Active [compartment1]: symbol BIOMD0000000001__A; initial 0; InterPro IPR002394; GO:0005892. unkiganded active state
- BasalACh [compartment1]: symbol BIOMD0000000001__BL; initial 0; InterPro IPR002394; GO:0005892. monoliganded basal state
- Basal [compartment1]: symbol BIOMD0000000001__B; initial 1.66058e-21; InterPro IPR002394; GO:0005892. unliganded basal state
- DesensitisedACh2 [compartment1]: symbol BIOMD0000000001__DLL; initial 0; InterPro IPR002394; GO:0005892. biliganded desensitised state
- Desensitised [compartment1]: symbol BIOMD0000000001__D; initial 0; InterPro IPR002394; GO:0005892. fully desensitised state
- IntermediateACh2 [compartment1]: symbol BIOMD0000000001__ILL; initial 0; InterPro IPR002394; GO:0005892. biliganded intermediate
- DesensitisedACh [compartment1]: symbol BIOMD0000000001__DL; initial 0; InterPro IPR002394; GO:0005892. monoliganded desensitised state
- Intermediate [compartment1]: symbol BIOMD0000000001__I; initial 0; InterPro IPR002394; GO:0005892. unliganted intermediate
- ActiveACh2 [compartment1]: symbol BIOMD0000000001__ALL; initial 0; InterPro IPR002394; GO:0005892. biliganted active state
- Cyclin [cell]: symbol BIOMD0000000004__C; initial 0.01; InterPro IPR006670
- Active CDC-2 Kinase [cell]: symbol BIOMD0000000004__M; initial 0.01; UniProt P24033 cdk1-b; UniProt P35567 cdk1-a
- Active Cyclin Protease [cell]: symbol BIOMD0000000004__X; initial 0.01
- Inactive CDC-2 Kinase [cell]: symbol BIOMD0000000004__MI; initial 0.99; UniProt P24033 cdk1-b; UniProt P35567 cdk1-a
- Inactive Cyclin Protease [cell]: symbol BIOMD0000000004__XI; initial 0.99

Reactions
1. React0: Basal [compartment1] (BIOMD0000000002__B) + ACh [compartment1] <=> BasalACh [compartment1] (BIOMD0000000002__BL)
   rate = BIOMD0000000002__comp1 * (BIOMD0000000002__kf_0 * BIOMD0000000002__B * BIOMD0000000002__L - BIOMD0000000002__kr_0 * BIOMD0000000002__BL)
   GO:0042166
   first ligand on basal
2. React1: BasalACh [compartment1] (BIOMD0000000002__BL) + ACh [compartment1] <=> BasalACh2 [compartment1] (BIOMD0000000002__BLL)
   rate = BIOMD0000000002__comp1 * (BIOMD0000000002__kf_1 * BIOMD0000000002__BL * BIOMD0000000002__L - BIOMD0000000002__kr_1 * BIOMD0000000002__BLL)
   GO:0042166
   second ligand on basal
3. React2: BasalACh2 [compartment1] (BIOMD0000000002__BLL) <=> ActiveACh2 [compartment1] (BIOMD0000000002__ALL)
   rate = BIOMD0000000002__comp1 * (BIOMD0000000002__kf_2 * BIOMD0000000002__BLL - BIOMD0000000002__kr_2 * BIOMD0000000002__ALL)
   GO:0004889
   opening of biliganded
4. React3: Active [compartment1] (BIOMD0000000002__A) + ACh [compartment1] <=> ActiveACh [compartment1] (BIOMD0000000002__AL)
   rate = BIOMD0000000002__comp1 * (BIOMD0000000002__kf_3 * BIOMD0000000002__A * BIOMD0000000002__L - BIOMD0000000002__kr_3 * BIOMD0000000002__AL)
   GO:0042166
   first ligand on active
5. React4: ActiveACh [compartment1] (BIOMD0000000002__AL) + ACh [compartment1] <=> ActiveACh2 [compartment1] (BIOMD0000000002__ALL)
   rate = BIOMD0000000002__comp1 * (BIOMD0000000002__kf_4 * BIOMD0000000002__AL * BIOMD0000000002__L - BIOMD0000000002__kr_4 * BIOMD0000000002__ALL)
   GO:0042166
   second ligand on active
6. React5: Basal [compartment1] (BIOMD0000000002__B) <=> Active [compartment1] (BIOMD0000000002__A)
   rate = BIOMD0000000002__comp1 * (BIOMD0000000002__kf_5 * BIOMD0000000002__B - BIOMD0000000002__kr_5 * BIOMD0000000002__A)
   GO:0004889
   opening of unliganded
7. React6: BasalACh [compartment1] (BIOMD0000000002__BL) <=> ActiveACh [compartment1] (BIOMD0000000002__AL)
   rate = BIOMD0000000002__comp1 * (BIOMD0000000002__kf_6 * BIOMD0000000002__BL - BIOMD0000000002__kr_6 * BIOMD0000000002__AL)
   GO:0004889
   opening of monoliganded
8. React7: Intermediate [compartment1] (BIOMD0000000002__I) + ACh [compartment1] <=> IntermediateACh [compartment1] (BIOMD0000000002__IL)
   rate = BIOMD0000000002__comp1 * (BIOMD0000000002__kf_7 * BIOMD0000000002__I * BIOMD0000000002__L - BIOMD0000000002__kr_7 * BIOMD0000000002__IL)
   GO:0042166
   first ligand on intermediate
9. React8: IntermediateACh [compartment1] (BIOMD0000000002__IL) + ACh [compartment1] <=> IntermediateACh2 [compartment1] (BIOMD0000000002__ILL)
   rate = BIOMD0000000002__comp1 * (BIOMD0000000002__kf_8 * BIOMD0000000002__IL * BIOMD0000000002__L - BIOMD0000000002__kr_8 * BIOMD0000000002__ILL)
   GO:0042166
   second ligand on intermediate
10. React9: Active [compartment1] (BIOMD0000000002__A) <=> Intermediate [compartment1] (BIOMD0000000002__I)
   rate = BIOMD0000000002__comp1 * (BIOMD0000000002__kf_9 * BIOMD0000000002__A - BIOMD0000000002__kr_9 * BIOMD0000000002__I)
   GO:0004889
   unlig act <=> unlig interm
11. React10: ActiveACh [compartment1] (BIOMD0000000002__AL) <=> IntermediateACh [compartment1] (BIOMD0000000002__IL)
   rate = BIOMD0000000002__comp1 * (BIOMD0000000002__kf_10 * BIOMD0000000002__AL - BIOMD0000000002__kr_10 * BIOMD0000000002__IL)
   GO:0004889
   monolig act <=> monolig interm
12. React11: ActiveACh2 [compartment1] (BIOMD0000000002__ALL) <=> IntermediateACh2 [compartment1] (BIOMD0000000002__ILL)
   rate = BIOMD0000000002__comp1 * (BIOMD0000000002__kf_11 * BIOMD0000000002__ALL - BIOMD0000000002__kr_11 * BIOMD0000000002__ILL)
   GO:0004889
   bilig act <=> bilig interm
13. React12: Desensitised [compartment1] (BIOMD0000000002__D) + ACh [compartment1] <=> DesensitisedACh [compartment1] (BIOMD0000000002__DL)
   rate = BIOMD0000000002__comp1 * (BIOMD0000000002__kf_12 * BIOMD0000000002__D * BIOMD0000000002__L - BIOMD0000000002__kr_12 * BIOMD0000000002__DL)
   GO:0042166
   first ligand on desensitised
14. React13: DesensitisedACh [compartment1] (BIOMD0000000002__DL) + ACh [compartment1] <=> DesensitisedACh2 [compartment1] (BIOMD0000000002__DLL)
   rate = BIOMD0000000002__comp1 * (BIOMD0000000002__kf_13 * BIOMD0000000002__DL * BIOMD0000000002__L - BIOMD0000000002__kr_13 * BIOMD0000000002__DLL)
   GO:0042166
   second ligand on desensitised
15. React14: Intermediate [compartment1] (BIOMD0000000002__I) <=> Desensitised [compartment1] (BIOMD0000000002__D)
   rate = BIOMD0000000002__comp1 * (BIOMD0000000002__kf_14 * BIOMD0000000002__I - BIOMD0000000002__kr_14 * BIOMD0000000002__D)
   unlig interm <=> unlig desen
16. React15: IntermediateACh [compartment1] (BIOMD0000000002__IL) <=> DesensitisedACh [compartment1] (BIOMD0000000002__DL)
   rate = BIOMD0000000002__comp1 * (BIOMD0000000002__kf_15 * BIOMD0000000002__IL - BIOMD0000000002__kr_15 * BIOMD0000000002__DL)
   monolig interm <=> monolig desen
17. React16: IntermediateACh2 [compartment1] (BIOMD0000000002__ILL) <=> DesensitisedACh2 [compartment1] (BIOMD0000000002__DLL)
   rate = BIOMD0000000002__comp1 * (BIOMD0000000002__kf_16 * BIOMD0000000002__ILL - BIOMD0000000002__kr_16 * BIOMD0000000002__DLL)
   bilig interm <=> bilig desen
18. creation of cyclin (production): (nothing) => Cyclin [cell] (BIOMD0000000003__C)
   rate = BIOMD0000000003__cell * vi
   with vi = 0.025
   GO:0006412
19. default degradation of cyclin (degradation): Cyclin [cell] (BIOMD0000000003__C) => (nothing)
   rate = BIOMD0000000003__C * BIOMD0000000003__cell * kd
   with kd = 0.01
   GO:0008054
20. cdc2 kinase triggered degration of cyclin (degradation): Cyclin [cell] (BIOMD0000000003__C) => (nothing)
   modifier: Cyclin Protease [cell] (raises the rate)
   rate = BIOMD0000000003__C * BIOMD0000000003__cell * vd * BIOMD0000000003__X * (BIOMD0000000003__C + Kd)^(-1)
   with vd = 0.25, Kd = 0.02
   GO:0008054
21. activation of cdc2 kinase (dephosphorylation): (nothing) => CDC-2 Kinase [cell]
   rate = BIOMD0000000003__cell * (1 + (-1) * BIOMD0000000003__M) * BIOMD0000000003__V1 * (K1 + (-1) * BIOMD0000000003__M + 1)^(-1)
   with K1 = 0.005
   EC 3.1.3.16, GO:0045737, GO:0006470
22. deactivation of cdc2 kinase (phosphorylation): CDC-2 Kinase [cell] => (nothing)
   rate = BIOMD0000000003__cell * BIOMD0000000003__M * V2 * (K2 + BIOMD0000000003__M)^(-1)
   with V2 = 1.5, K2 = 0.005
   EC 2.7.10.2, GO:0045736, GO:0006468
23. activation of cyclin protease (phosphorylation): (nothing) => Cyclin Protease [cell]
   rate = BIOMD0000000003__cell * BIOMD0000000003__V3 * (1 + (-1) * BIOMD0000000003__X) * (K3 + (-1) * BIOMD0000000003__X + 1)^(-1)
   with K3 = 0.005
24. deactivation of cyclin protease (dephosphorylation): Cyclin Protease [cell] => (nothing)
   rate = BIOMD0000000003__cell * V4 * BIOMD0000000003__X * (K4 + BIOMD0000000003__X)^(-1)
   with K4 = 0.005, V4 = 0.5
25. React0 (non-covalent binding): Basal [compartment1] (BIOMD0000000001__B) <=> BasalACh [compartment1] (BIOMD0000000001__BL)
   rate = BIOMD0000000001__comp1 * (BIOMD0000000001__kf_0 * BIOMD0000000001__B - BIOMD0000000001__kr_0 * BIOMD0000000001__BL)
   GO:0042166
   first ligand on basal
26. React1 (non-covalent binding): BasalACh [compartment1] (BIOMD0000000001__BL) <=> BasalACh2 [compartment1] (BIOMD0000000001__BLL)
   rate = BIOMD0000000001__comp1 * (BIOMD0000000001__kf_1 * BIOMD0000000001__BL - BIOMD0000000001__kr_1 * BIOMD0000000001__BLL)
   GO:0042166
   second ligand on basal
27. React2 (conformational transition): BasalACh2 [compartment1] (BIOMD0000000001__BLL) <=> ActiveACh2 [compartment1] (BIOMD0000000001__ALL)
   rate = BIOMD0000000001__comp1 * (BIOMD0000000001__kf_2 * BIOMD0000000001__BLL - BIOMD0000000001__kr_2 * BIOMD0000000001__ALL)
   GO:0004889
   opening of biliganded
28. React3 (non-covalent binding): Active [compartment1] (BIOMD0000000001__A) <=> ActiveACh [compartment1] (BIOMD0000000001__AL)
   rate = BIOMD0000000001__comp1 * (BIOMD0000000001__kf_3 * BIOMD0000000001__A - BIOMD0000000001__kr_3 * BIOMD0000000001__AL)
   GO:0042166
   first ligand on active
29. React4 (non-covalent binding): ActiveACh [compartment1] (BIOMD0000000001__AL) <=> ActiveACh2 [compartment1] (BIOMD0000000001__ALL)
   rate = BIOMD0000000001__comp1 * (BIOMD0000000001__kf_4 * BIOMD0000000001__AL - BIOMD0000000001__kr_4 * BIOMD0000000001__ALL)
   GO:0042166
   second ligand on active
30. React5 (conformational transition): Basal [compartment1] (BIOMD0000000001__B) <=> Active [compartment1] (BIOMD0000000001__A)
   rate = BIOMD0000000001__comp1 * (BIOMD0000000001__kf_5 * BIOMD0000000001__B - BIOMD0000000001__kr_5 * BIOMD0000000001__A)
   GO:0004889
   opening of unliganded
31. React6 (conformational transition): BasalACh [compartment1] (BIOMD0000000001__BL) <=> ActiveACh [compartment1] (BIOMD0000000001__AL)
   rate = BIOMD0000000001__comp1 * (BIOMD0000000001__kf_6 * BIOMD0000000001__BL - BIOMD0000000001__kr_6 * BIOMD0000000001__AL)
   GO:0004889
   opening of monoliganded
32. React7 (non-covalent binding): Intermediate [compartment1] (BIOMD0000000001__I) <=> IntermediateACh [compartment1] (BIOMD0000000001__IL)
   rate = BIOMD0000000001__comp1 * (BIOMD0000000001__kf_7 * BIOMD0000000001__I - BIOMD0000000001__kr_7 * BIOMD0000000001__IL)
   GO:0042166
   first ligand on intermediate
33. React8 (non-covalent binding): IntermediateACh [compartment1] (BIOMD0000000001__IL) <=> IntermediateACh2 [compartment1] (BIOMD0000000001__ILL)
   rate = BIOMD0000000001__comp1 * (BIOMD0000000001__kf_8 * BIOMD0000000001__IL - BIOMD0000000001__kr_8 * BIOMD0000000001__ILL)
   GO:0042166
   second ligand on intermediate
34. React9 (conformational transition): Active [compartment1] (BIOMD0000000001__A) <=> Intermediate [compartment1] (BIOMD0000000001__I)
   rate = BIOMD0000000001__comp1 * (BIOMD0000000001__kf_9 * BIOMD0000000001__A - BIOMD0000000001__kr_9 * BIOMD0000000001__I)
   GO:0004889
   unliganded active <=> unliganded intermediate
35. React10 (conformational transition): ActiveACh [compartment1] (BIOMD0000000001__AL) <=> IntermediateACh [compartment1] (BIOMD0000000001__IL)
   rate = BIOMD0000000001__comp1 * (BIOMD0000000001__kf_10 * BIOMD0000000001__AL - BIOMD0000000001__kr_10 * BIOMD0000000001__IL)
   GO:0004889
   monoliganded active <=> monoliganded intermediate
36. React11 (conformational transition): ActiveACh2 [compartment1] (BIOMD0000000001__ALL) <=> IntermediateACh2 [compartment1] (BIOMD0000000001__ILL)
   rate = BIOMD0000000001__comp1 * (BIOMD0000000001__kf_11 * BIOMD0000000001__ALL - BIOMD0000000001__kr_11 * BIOMD0000000001__ILL)
   GO:0004889
   biliganded active <=> biliganded intermediate
37. React12 (non-covalent binding): Desensitised [compartment1] (BIOMD0000000001__D) <=> DesensitisedACh [compartment1] (BIOMD0000000001__DL)
   rate = BIOMD0000000001__comp1 * (BIOMD0000000001__kf_12 * BIOMD0000000001__D - BIOMD0000000001__kr_12 * BIOMD0000000001__DL)
   GO:0042166
   first ligand on desensitised
38. React13 (non-covalent binding): DesensitisedACh [compartment1] (BIOMD0000000001__DL) <=> DesensitisedACh2 [compartment1] (BIOMD0000000001__DLL)
   rate = BIOMD0000000001__comp1 * (BIOMD0000000001__kf_13 * BIOMD0000000001__DL - BIOMD0000000001__kr_13 * BIOMD0000000001__DLL)
   GO:0042166
   second ligand on desensitised
39. React14 (conformational transition): Intermediate [compartment1] (BIOMD0000000001__I) <=> Desensitised [compartment1] (BIOMD0000000001__D)
   rate = BIOMD0000000001__comp1 * (BIOMD0000000001__kf_14 * BIOMD0000000001__I - BIOMD0000000001__kr_14 * BIOMD0000000001__D)
   unliganded intermediate <=> unliganded desensitised
40. React15 (conformational transition): IntermediateACh [compartment1] (BIOMD0000000001__IL) <=> DesensitisedACh [compartment1] (BIOMD0000000001__DL)
   rate = BIOMD0000000001__comp1 * (BIOMD0000000001__kf_15 * BIOMD0000000001__IL - BIOMD0000000001__kr_15 * BIOMD0000000001__DL)
   monoliganded intermediate <=> monoliganded desensitised
41. React16 (conformational transition): IntermediateACh2 [compartment1] (BIOMD0000000001__ILL) <=> DesensitisedACh2 [compartment1] (BIOMD0000000001__DLL)
   rate = BIOMD0000000001__comp1 * (BIOMD0000000001__kf_16 * BIOMD0000000001__ILL - BIOMD0000000001__kr_16 * BIOMD0000000001__DLL)
   biliganded intermediate <=> biliganded desensitised
42. creation of cyclin: (nothing) => Cyclin [cell] (BIOMD0000000004__C)
   rate = BIOMD0000000004__cell * vi
   with vi = 0.025
   GO:0006412
43. default degradation of cyclin: Cyclin [cell] (BIOMD0000000004__C) => (nothing)
   rate = BIOMD0000000004__C * BIOMD0000000004__cell * kd
   with kd = 0.01
   GO:0008054
44. cdc2 kinase triggered degration of cyclin: Cyclin [cell] (BIOMD0000000004__C) => (nothing)
   modifier: Active Cyclin Protease [cell] (raises the rate)
   rate = BIOMD0000000004__C * BIOMD0000000004__cell * vd * BIOMD0000000004__X * (BIOMD0000000004__C + Kd)^(-1)
   with vd = 0.25, Kd = 0.02
   GO:0008054
45. activation of cdc2 kinase: Inactive CDC-2 Kinase [cell] => Active CDC-2 Kinase [cell]
   rate = BIOMD0000000004__cell * BIOMD0000000004__MI * BIOMD0000000004__V1 * (K1 + BIOMD0000000004__MI)^(-1)
   with K1 = 0.005
   EC 3.1.3.16, GO:0045737, GO:0006470
46. deactivation of cdc2 kinase: Active CDC-2 Kinase [cell] => Inactive CDC-2 Kinase [cell]
   rate = BIOMD0000000004__cell * BIOMD0000000004__M * V2 * (K2 + BIOMD0000000004__M)^(-1)
   with V2 = 1.5, K2 = 0.005
   EC 2.7.10.2, GO:0045736, GO:0006468
47. activation of cyclin protease: Inactive Cyclin Protease [cell] => Active Cyclin Protease [cell]
   rate = BIOMD0000000004__cell * BIOMD0000000004__V3 * BIOMD0000000004__XI * (K3 + BIOMD0000000004__XI)^(-1)
   with K3 = 0.005
48. deactivation of cyclin protease: Active Cyclin Protease [cell] => Inactive Cyclin Protease [cell]
   rate = BIOMD0000000004__cell * V4 * BIOMD0000000004__X * (K4 + BIOMD0000000004__X)^(-1)
   with K4 = 0.005, V4 = 0.5

Rules and equations
- BIOMD0000000003__V1 = BIOMD0000000003__C * BIOMD0000000003__VM1 * (BIOMD0000000003__C + BIOMD0000000003__Kc)^(-1)
- BIOMD0000000003__V3 = BIOMD0000000003__M * BIOMD0000000003__VM3
- BIOMD0000000004__V1 = BIOMD0000000004__C * BIOMD0000000004__VM1 * (BIOMD0000000004__C + BIOMD0000000004__Kc)^(-1)
- BIOMD0000000004__V3 = BIOMD0000000004__M * BIOMD0000000004__VM3

Parameters
BIOMD0000000002__kf_0 = 3e+08; BIOMD0000000002__kr_0 = 8000; BIOMD0000000002__kf_1 = 1.5e+08; BIOMD0000000002__kr_1 = 16000; BIOMD0000000002__kf_2 = 30000; BIOMD0000000002__kr_2 = 700; BIOMD0000000002__kf_3 = 3e+08; BIOMD0000000002__kr_3 = 8.64; BIOMD0000000002__kf_4 = 1.5e+08; BIOMD0000000002__kr_4 = 17.28; BIOMD0000000002__kf_5 = 0.54; BIOMD0000000002__kr_5 = 10800
BIOMD0000000002__kf_6 = 130; BIOMD0000000002__kr_6 = 2740; BIOMD0000000002__kf_7 = 3e+08; BIOMD0000000002__kr_7 = 4; BIOMD0000000002__kf_8 = 1.5e+08; BIOMD0000000002__kr_8 = 8; BIOMD0000000002__kf_9 = 19.7; BIOMD0000000002__kr_9 = 3.74; BIOMD0000000002__kf_10 = 19.85; BIOMD0000000002__kr_10 = 1.74; BIOMD0000000002__kf_11 = 20; BIOMD0000000002__kr_11 = 0.81
BIOMD0000000002__kf_12 = 3e+08; BIOMD0000000002__kr_12 = 4; BIOMD0000000002__kf_13 = 1.5e+08; BIOMD0000000002__kr_13 = 8; BIOMD0000000002__kf_14 = 0.05; BIOMD0000000002__kr_14 = 0.0012; BIOMD0000000002__kf_15 = 0.05; BIOMD0000000002__kr_15 = 0.0012; BIOMD0000000002__kf_16 = 0.05; BIOMD0000000002__kr_16 = 0.0012; BIOMD0000000003__VM1 (VM1) = 3; BIOMD0000000003__VM3 (VM3) = 1
BIOMD0000000003__Kc (Kc) = 0.5; BIOMD0000000001__kf_0 = 3000; BIOMD0000000001__kr_0 = 8000; BIOMD0000000001__kf_1 = 1500; BIOMD0000000001__kr_1 = 16000; BIOMD0000000001__kf_2 = 30000; BIOMD0000000001__kr_2 = 700; BIOMD0000000001__kf_3 = 3000; BIOMD0000000001__kr_3 = 8.64; BIOMD0000000001__kf_4 = 1500; BIOMD0000000001__kr_4 = 17.28; BIOMD0000000001__kf_5 = 0.54
BIOMD0000000001__kr_5 = 10800; BIOMD0000000001__kf_6 = 130; BIOMD0000000001__kr_6 = 2740; BIOMD0000000001__kf_7 = 3000; BIOMD0000000001__kr_7 = 4; BIOMD0000000001__kf_8 = 1500; BIOMD0000000001__kr_8 = 8; BIOMD0000000001__kf_9 = 19.7; BIOMD0000000001__kr_9 = 3.74; BIOMD0000000001__kf_10 = 19.85; BIOMD0000000001__kr_10 = 1.74; BIOMD0000000001__kf_11 = 20
BIOMD0000000001__kr_11 = 0.81; BIOMD0000000001__kf_12 = 3000; BIOMD0000000001__kr_12 = 4; BIOMD0000000001__kf_13 = 1500; BIOMD0000000001__kr_13 = 8; BIOMD0000000001__kf_14 = 0.05; BIOMD0000000001__kr_14 = 0.0012; BIOMD0000000001__kf_15 = 0.05; BIOMD0000000001__kr_15 = 0.0012; BIOMD0000000001__kf_16 = 0.05; BIOMD0000000001__kr_16 = 0.0012; BIOMD0000000001__t2 = 20
BIOMD0000000004__VM1 (VM1) = 3; BIOMD0000000004__VM3 (VM3) = 1; BIOMD0000000004__Kc (Kc) = 0.5

Events
- removal of ACh: when time > BIOMD0000000001__t2, set BIOMD0000000001__kf_0 = 0, BIOMD0000000001__kf_3 = 0, BIOMD0000000001__kf_7 = 0, BIOMD0000000001__kf_12 = 0, BIOMD0000000001__kf_1 = 0, BIOMD0000000001__kf_4 = 0, BIOMD0000000001__kf_8 = 0, BIOMD0000000001__kf_13 = 0